# LP-211
Type: synthetic organic

Targets:
5-HT1A receptor [HTR1A] (agonist; pKi 6.7; human; PMID 18800769)
5-HT7 receptor [Htr7] (agonist, selective; pKi 9.2; rat; PMID 18800769)
D2 receptor [DRD2] (agonist; pKi 6.8; human; PMID 18800769)